Organism: Photorhabdus luminescens subsp. laumondii TTO1
Source: RegPrecise 3
Regulator type: RNA regulatory element
Size: 3 genes in 1 operons
Method: comparative genomics reconstruction; positions are relative to the first gene's start codon

Regulated operons:
Operon thrA-thrB-thrC
  Element: TATCAGCCTGAAAAC... at -144 (score 98.6)
  thrA (plu0563): Aspartokinase (EC 2.7.2.4) / Homoserine dehydrogenase (EC 1.1.1.3)
  thrB (plu0564): Homoserine kinase (EC 2.7.1.39)
  thrC (plu0565): Threonine synthase (EC 4.2.3.1)

Regulon: Thr_leader regulon
Biological process: Threonine biosynthesis
Regulator family: RF00506
Regulog: Thr_leader - Enterobacteriales
